Pathway figure: Proposed biosynthetic pathway of 1 and 2
Paper: (±)-Peniorthoesters A and B, Two Pairs of Novel Spiro-Orthoester en-antiomers With an Unusual 1,4,6-Trioxaspi-ro[4.5]decane-7-One Unit From Penicillium minioluteum. Xiaorui Liu, et al. Front Chem. 2018;6:605. PMC6292945, F6
